# 3'-Amino-3'-deoxy-AMP + L-Tyrosine <=> N6,N6,O-Tridemethylpuromycin-5'-phosphate
KEGG reaction R05671

Equation:
3'-Amino-3'-deoxy-AMP + L-Tyrosine <=> N6,N6,O-Tridemethylpuromycin-5'-phosphate

Compounds:
- L-Tyrosine (C00082, C9H11NO3)
- 3'-Amino-3'-deoxy-AMP (C07026, C10H15N6O6P)
- N6,N6,O-Tridemethylpuromycin-5'-phosphate (C07027, C19H24N7O8P)

Substrate-product pairs:
- L-Tyrosine / N6,N6,O-Tridemethylpuromycin-5'-phosphate (RC00141)
- 3'-Amino-3'-deoxy-AMP / N6,N6,O-Tridemethylpuromycin-5'-phosphate (RC00166)

Pathways:
- Biosynthesis of various antibiotics (map00998)
- Metabolic pathways (map01100)
- Biosynthesis of secondary metabolites (map01110)

Modules:
- Puromycin biosynthesis, ATP => puromycin (M00889)

Orthologs:
- puromycin biosynthesis protein Pur6 (pur6, K12631)

Comment:
- incomplete reaction
- Pur6
